Pathway figure: LapADG signaling system
Paper: Structural Characterization of a Conserved, Calcium-Dependent Periplasmic Protease from Legionella pneumophila. Debashree Chatterjee, et al. J Bacteriol. 2012 Aug;194(16):4415-4425. PMC3416269, F1

Caption: The LapADG signaling system. (A) Model of LapD-mediated regulation of biofilm formation in P. fluorescens. The c-di-GMP receptor LapD localizes to the inner membrane (IM), where it senses cytoplasmic c-di-GMP levels. It controls the stability of the large adhesin LapA in the outer membrane (OM) by sequestration of the periplasmic protease LapG. The underlying signaling pathway is controlled by the availability of Pi. (B) Genetic map of the LapD ortholog-containing operon in L. pneumophila.
